Limonene degradation in Rhodococcus erythropolis (Arthrobacter picolinophilus)

Class: Terpene metabolism

Member: (-)-trans-carveol dehydrogenase, gene limC, UniProt Q9RA05, EC 1.1.1.n4
  (1S,5R)-carveol + NAD(+) = (R)-carvone + NADH + H(+) [RHEA:25844] PMID:10473585
  (1S,5S)-carveol + NAD(+) = (S)-carvone + NADH + H(+) [RHEA:25848] PMID:10473585
  Regulation: Competitively inhibited by the product (S)- or (R)-carvone.
